Kinetic measurements of one enzymatic reaction
Agrocybe aegerita: Acting on a peroxide as acceptor (peroxidases) (EC 1.11).
  - forward direction; rate law Michaelis-Menten; pH 7, 20 °C; concentration(Naphthalene) 0.001 M, Vmax 0.003667 mol s^-1 g^-1, kcat 166 s^-1, Km(Naphthalene) 0.00032 M, kcat/Km(Naphthalene) 5.17e-05 M^-1 s^-1, concentration(H2O2) 0.001 M, concentration(unknown compound) 5.8e-08 M
Coprinus radians: unspecific peroxygenase (EC 1.11.2.1), APO (B9W4V8). Source: The coprophilous mushroom Coprinus radians secretes a haloperoxidase that catalyzes aromatic peroxygenation (PMID 17601809).
  - forward direction; rate law Michaelis-Menten; pH 7; kcat/Km(Naphthalene) 2.57e+04 M^-1 s^-1, concentration(H2O2) 0.05 M, kcat 15 s^-1, concentration(Naphthalene) 0 to 0.005 M, Km(Naphthalene) 0.000584 M

Reaction: H2O2 + Naphthalene <-> H2O + alpha-Naphthol (SABIO-RK)
MetaNetX Reaction: MNXR131130